Possible Homo sapiens genes, matched automatically to the figure's text: WDTC1

Caption: A putrescine biosynthesis pathway consisting of sequential reactions accomplished by E. coli and En. faecalis. Details are shown in the text.
Paper: Bioactive polyamine production by a novel hybrid system comprising multiple indigenous gut bacterial strategies. Yusuke Kitada, et al. Sci Adv. 2018 Jun;4(6):eaat0062. PMC6021145, F2
Pathway figure: Bioactive polyamine production by a novel hybrid system comprising multiple indigenous gut bacterial strategies
